Pathway figure: Ultra-structures, components, and functions of intermitochondrial cement (IMC) and mitochondria-associated ER membranes (MAMs) in male germ cells are summarized
Paper: Mitochondria Associated Germinal Structures in Spermatogenesis: piRNA Pathway Regulation and Beyond. Xiaoli Wang, et al. Cells. 2020 Feb;9(2):399. PMC7072634, F1
Possible Homo sapiens genes, matched automatically to the figure's text: MOV10L1, TDRKH, TDRD6, DDX25, DAZL, TDRD1, MAEL, TDRD9, DDX6, GTSF1, XRN1, TES

Caption: The ultra-structures, components, and functions of intermitochondrial cement (IMC) and mitochondria-associated ER membranes (MAMs) in male germ cells are summarized. (A) TEM image showing the morphology of IMC and MAMs (yellow rectangle area) in spermatocytes. M: mitochondria; ER: endoplasmic reticulum. (B) The summary of the components and functions of IMC (also called pi-bodies), piP-bodies, and MAMs in Piwi-interacting RNA (piRNA) biogenesis during mouse spermatogenesis. After piRNA precursors are exported from the nucleus, they process by factors located in the IMC into piRNA intermediates, then load to MILI protein and are cleaved, generating mature primary piRNA with 1U signature. The MILI-bound piRNA then engages in the ping-pong cycle leading to the cleavage of complementary antisense transcripts, producing secondary piRNA with 10A signature, and then are loaded to either MILI or MIWI2. Loading of MIWI2 with secondary piRNA induces its translocation into the nucleus where it functions in the methylation and silencing to transposable elements (TEs) together with other nuclear factors. However, the components of MAMs and how MAMs regulate the piRNA pathway still need to be further explored. Non-standard abbreviations in this review are shown: IMC, intermitochondrial cement; CB, chromatoid body; MAMs, mitochondria-associated ER membranes; TEM, transmission electron microscope; MVH, mouse vasa homolog; TDRD1/MTR-1, Tudor domain-containing 1/Mouse Tudor repeat-1; TDRD6, Tudor domain-containing 6; MOV10L1, Moloney leukemia virus 10 like 1; TDRKH, Tudor and KH domain-containing protein.
